4-chloro-N-((4-(1,1-dimethylethyl)phenyl)methyl)-3-ethyl-1-methyl-1H-pyrazole-5-carboxamide
Rattus norvegicus, Comparative Toxicogenomics Database, MeSH C429623

4-chloro-N-((4-(1,1-dimethylethyl)phenyl)methyl)-3-ethyl-1-methyl-1H-pyrazole-5-carboxamide results in decreased activity of protein:
- Aco2 (PMID 26141520)

Effects on cell and tissue processes:
- 4-chloro-N-((4-(1,1-dimethylethyl)phenyl)methyl)-3-ethyl-1-methyl-1H-pyrazole-5-carboxamide inhibits the reaction [Carbonyl Cyanide p-Trifluoromethoxyphenylhydrazone results in increased aerobic respiration], in Dopaminergic Neurons, Cell Line (PMID 26141520)
- 4-chloro-N-((4-(1,1-dimethylethyl)phenyl)methyl)-3-ethyl-1-methyl-1H-pyrazole-5-carboxamide results in decreased aerobic respiration, in Dopaminergic Neurons, Cell Line (PMID 26141520)
- 4-chloro-N-((4-(1,1-dimethylethyl)phenyl)methyl)-3-ethyl-1-methyl-1H-pyrazole-5-carboxamide results in increased mitochondrion disassembly, in Dopaminergic Neurons, Cell Line (PMID 26141520)
- 4-chloro-N-((4-(1,1-dimethylethyl)phenyl)methyl)-3-ethyl-1-methyl-1H-pyrazole-5-carboxamide results in increased positive regulation of apoptotic process, in Dopaminergic Neurons, Cell Line (PMID 26141520)
- 4-chloro-N-((4-(1,1-dimethylethyl)phenyl)methyl)-3-ethyl-1-methyl-1H-pyrazole-5-carboxamide results in decreased positive regulation of mitochondrial ATP synthesis coupled electron transport, in Dopaminergic Neurons, Cell Line (PMID 26141520)
- [4-chloro-N-((4-(1,1-dimethylethyl)phenyl)methyl)-3-ethyl-1-methyl-1H-pyrazole-5-carboxamide results in decreased positive regulation of mitochondrial ATP synthesis coupled electron transport] which results in decreased abundance of Adenosine Triphosphate, in Dopaminergic Neurons, Cell Line (PMID 26141520)
- 4-chloro-N-((4-(1,1-dimethylethyl)phenyl)methyl)-3-ethyl-1-methyl-1H-pyrazole-5-carboxamide results in increased positive regulation of reactive oxygen species biosynthetic process, in Dopaminergic Neurons, Cell Line (PMID 26141520)
